KLF2 (Kruppel-like factor 2 (lung))
Signalling relations curated in SPIKE. Organism: Homo sapiens.

- Upstream: FOXO1 regulates (effect not stated) KLF2 by transcription regulation [Fabre 2008, PMID 18713968]
- Downstream: KLF2 inhibits (-) CXCR4 by transcription regulation [Uchida 2009, PMID 19671192]
- Interacts with: WWP1 (IP) [PMID 16713569]